Reaction: 7,8-Didehydro-4,5-epoxy-3-methoxy-17-methoxy-(5_)-morphinan-6-one <-> Neopinone (SABIO-RK)